MNXR136055: Glycolipid 1,2-alpha-D-mannosyltransferase, Golgi apparatus

Reaction: GDP (MNXM1103285) + (alpha-D-Mannosyl)4-beta-D-mannosyl-diacetylchitobiosyldiphosphodolichol (MNXM726733) = GDP-alpha-D-mannose (MNXM1104188) + alpha D mannosyl 3 beta D mannosyl diacetylchitodiphosphodolichol (MNXM6533)
Not balanced or not checked.

The same reaction in each source database:
- ModelSEED rxn09508 (Glycolipid 1,2-alpha-D-mannosyltransferase, Golgi apparatus; G12MT2g; Glycolipid 1,2-alpha-D-mannosyltransferase): GDP-mannose + (alpha-D-mannosyl)3-beta-D-mannosyl-diacetylchitodiphosphodolichol = GDP + (alpha-D-Mannosyl)4-beta-D-mannosyl-diacetylchitobiosyldiphosphodolichol
